Caption: Biosynthetic pathway of carotenoid. Key enzymes in carotenoid biosynthetic pathway. GGPS: Geranylgeranyl pyrophosphosphate synthase; PSY: Phytoene synthase; PDS: Phytoene desaturase; ZDS: ζ-carotene desaturase; LYC: Lycopene cyclase; β-LYC: Lycopene β-cyclase; ε-LYC: Lycopene ε-cyclase; CRTZ: β-carotene hydroxylase; Ze: Zeaxanthin epoxidase; CCS: Capsanthin-capsorubin synthase
Paper: Pigment Biosynthesis and Molecular Genetics of Fruit Color in Pepper. Linlin Wang, et al. Plants (Basel). 2023 Jun;12(11). PMC10255413, F4
Pathway figure: Biosynthetic pathway of carotenoid
